MNXR206523: reaction in the MetaNetX namespace

Reaction: acetyl-CoA + (3Z,6Z)-dodecadienoyl-CoA = 3-oxo-cis,cis-5,8-tetradecadienoyl-CoA + 4 H(+) + CoA
Mass and charge balanced.
Compounds:
- acetyl-CoA (MNXM1104266; chebi:57288), C23H34N7O17P3S, charge -4, SMILES CC(=O)SCCNC(=O)CCNC(=O)[C@H](O)C(C)(C)COP(=O)([O-])OP(=O)([O-])OC[C@H]1O[C@@H](N2C=NC3=C2N=CN=C3N)[C@H](O)[C@@H]1OP(=O)([O-])[O-]
- (3Z,6Z)-dodecadienoyl-CoA (MNXM1106027; chebi:28002), C33H54N7O17P3S, charge 0, SMILES CCCCC/C=C\C/C=C\CC(=O)SCCNC(=O)CCNC(=O)[C@H](O)C(C)(C)COP(=O)(O)OP(=O)(O)OC[C@H]1O[C@@H](N2C=NC3=C2N=CN=C3N)[C@H](O)[C@@H]1OP(=O)(O)O
- 3-oxo-cis,cis-5,8-tetradecadienoyl-CoA (MNXM1560317; vmhM:CE2424), C35H52N7O18P3S, charge -4, SMILES CCCCC/C=C/C/C=C/CC(=O)CC(=O)SCCN=C([O-])CCN=C([O-])[C@@H](O)C(C)(C)COP(=O)(O)OP(=O)(O)OC[C@@H]1O[C@H](N2C=NC3=C(N)N=CN=C32)[C@@H](O)[C@H]1OP(=O)([O-])[O-]
- H(+) (MNXM1; mnx:PROTON), H, charge 1, SMILES [H+]
- CoA (MNXM727276; chebi:57287), C21H32N7O16P3S, charge -4, SMILES CC(C)(COP(=O)([O-])OP(=O)([O-])OC[C@H]1O[C@@H](N2C=NC3=C2N=CN=C3N)[C@H](O)[C@@H]1OP(=O)([O-])[O-])[C@@H](O)C(=O)NCCC(=O)NCCS

The same reaction in each source database:
- VMH RE1533M: Coenzyme A + 3-oxo-cis,cis-5,8-tetradecadienoyl-CoA => Acetyl-CoA + cis,cis-3,6-Dodecadienoyl-CoA
- VMH RE1533X: Coenzyme A + 3-oxo-cis,cis-5,8-tetradecadienoyl-CoA => Acetyl-CoA + cis,cis-3,6-Dodecadienoyl-CoA
